Automatic matches of the figure's words to Homo sapiens gene names (unchecked): XBP1, EIF2A, ATF4, ATF6

Caption: Mammalian UPR pathway: Upon ER stress, BiP dissociates from the ER membrane sensors IRE1, PERK, and ATF6, allowing activation of their downstream signalling cascades, including the unfolded protein response (UPR). (a) IRE1 dimerisation and autophosphorylation result in activation of an endoribonuclease activity that removes an intron in the mRNA encoding XBP1 transcription factor (TF). This reaction is essential for the translation of the active XBP1s TF, which induces UPR (i.e., chaperones) and non-UPR (ERAD) target genes. (b) PERK phosphorylates eIF2α (p-eIF2α), leading to decreased protein synthesis (translation attenuation). Paradoxically, lower levels of eIF2α promote translation of ATF4, a selective TF that drives expression of UPR target genes (e.g., CHOP). (c) ATF6 translocates from the ER to the Golgi apparatus, where it undergoes cleavage and results in the release of the active p50 fragment in the cytosol. The p50 translocates to the nucleus, where it binds to and activates the ERSE consensus sequence CCAAT-N9-CCACG found in the promoter of several UPR-target genes, including BiP, CCAAT/enhancer-binding protein (C/EBP) homologous protein (CHOP), and XBP1.
Paper: Model Identifies Genetic Predisposition of Alzheimer’s Disease as Key Decider in Cell Susceptibility to Stress. Ioanna C. Stefani, et al. Int J Mol Sci. 2021 Nov;22(21):12001. PMC8584528, F1
Pathway figure: Model Identifies Genetic Predisposition of Alzheimer’s Disease as Key Decider in Cell Susceptibility to Stress
